Organism: Homo sapiens
Source: PhosphoSitePlus regulatory sites

Modified sites with a known effect (2):
- S307 phosphorylation: GFSTSPEsPYTHWKQ | function: methylation; enzymatic activity, induced | process: apoptosis, induced; transcription, induced | PMID 31235809
- Y309 phosphorylation: STSPESPyTHWKQTV | function: molecular association, regulation; intracellular localization; enzymatic activity, induced | process: carcinogenesis, induced; cell growth, induced; signaling pathway regulation | protein binding: hnRNP A3 (disrupted); hnRNP A1 (disrupted) | note: induces mTOR signaling | PMID 24358983; 36995937

Protein: PRMT1 (protein arginine methyltransferase 1)
Protein type: EC 2.1.1.125; METHYLTRANSFERASE; Methyltransferase; Methyltransferase, protein arginine; Nuclear receptor co-regulator
UniProt: Q99873
